YKL070W (SGD:S000001553)
GO-CAM causal activity model. Organism: Saccharomyces cerevisiae S288C.

Annotated activities:
- YKL070W has no recorded molecular function [GO_REF:0000015]
- YKL070W has no recorded biological process [GO_REF:0000015]
Other statements:
- YKL070W (located in mitochondrion) [PMID 16823961]